Possible Homo sapiens genes, matched automatically to the figure's text: CTNNB1, LRP5, LRP6, APC, GATA6, SOX9

Caption: Overview of canonical Wnt signaling pathway and targeted therapy in AS. In steady state, absence of Wnt ligands causes β‐catenin to be phosphorylated by the destruction complex, ubiquitinated by β‐Trcp, and finally degraded by the proteasome. While in active state, Wnt proteins induce a spatial interaction between the receptors Frizzled proteins and LRP5/6, which hinders the degradation of β‐catenin by destruction complex, allowing accumulated β‐catenin to translocate into the nucleus and interact with transcription factors TCF/LEF, upregulating the transcription of fibrosis‐related genes. Through enhancing activity of GSK3 β and directly inhibiting β‐catenin as a targeted therapeutic strategy
Paper: Airway stenosis: classification, pathogenesis, and clinical management. Pengwei Zhao, et al. MedComm (2020). 2025 Feb;6(2). PMC11769711, F2
Pathway figure: Canonical Wnt signaling pathway and targeted therapy in AS
